MNXR131123: reaction in the MetaNetX namespace

Reaction: alpha-D-ribose 1-phosphate (MNXM1103205) + H(+) (MNXM1) = ribose 1,3-cyclic phosphate (MNXM80917) + H2O (WATER)
Mass and charge balanced.
EC numbers: 3.1.4

The same reaction in each source database:
- SABIO-RK 12161: H2O + Ribose 1,3-cyclic phosphate = Ribose 1-phosphate
